2-amino-4-picoline
Bos taurus, Comparative Toxicogenomics Database, MeSH C015672

Interactions in context:
- 2-amino-4-picoline inhibits the reaction [Cyclosporine results in decreased activity of SOD2 protein] (PMID 20106845)
